Monocyte-derived macrophages
Organism: Homo sapiens
Source: UniProt tissue, tissue

Members (4):
ADGRB1, LDAH, MSR1, NCEH1